Mammalian or mechanistic target of rapamycin (mTOR) complexes and signaling pathway of mTORC1 and mTORC2
mTOR Signaling in Cancer and mTOR Inhibitors in Solid Tumor Targeting Therapy. Tian Tian, et al. Int J Mol Sci. 2019 Feb;20(3):755. PMC6387042, F1

The mammalian or mechanistic target of rapamycin (mTOR) complexes and signaling pathway of mTORC1 and mTORC2. mTORC1 is responsive to nutrients, hormones, amino acids, hypoxia and growth factors, while mTORC2 responds to growth factors. mTORC1 and mTORC2 share common subunits of mTOR kinase, mLST8, DEPTOR (DEP domain-containing mTOR-interacting protein), Tel 2 and Tti 1. mTORC1 additionally binds with RAPTOR (Regulatory-associated protein of mTOR) and PRAS40 (Proline-rich substrate of 40 kDa), and mTORC2 combines with RICTOR and mSIN1 (Mammalian stress-activated protein kinase interacting protein 1) as well as Protor and PRR5 (Proline-rich protein 5). mTORC1 is regulated by PI3K/Akt (Phosphoinositide 3-kinase/serine-threonine protein kinase) and Ras-MAPK (Mitogen activated protein kinase) signaling pathways. mTORC1 regulates protein translation and synthesis of nucleotide lipid via 4E-BP1 and S6K1 and downstream effectors. mTORC1 also activates STAT3 (Signal transducer and activator of transcription), HIF-1α (Hypoxia-inducible factor 1α) and PP2A (Protein phosphatase 2A) in tumorigenesis. mTORC2 regulates SGK (Serum glucose kinase) and PKC (Protein kinase C) to promote cell survival, cytoskeleton reorganization and cell migration. mTORC2 is negatively modulated by mTORC1 via different feedback loops mediated by IRS (insulin receptor substrate) or Grb10. mTORC1 and mTORC2 can both contribute to turmorigenesis through different mechanisms [,].

Possible Homo sapiens genes, matched automatically to the figure's text: PTEN, TTI1, TSC2, RHEB, GRB10, DEPTOR, STAT3, EIF4E, ELF3, EIF4B
